Ferroptosis is a unique form of cell death dependent on iron and specific regulatory mechanisms [138]
Impact of reactive oxygen species on bone regeneration in diabetes: Mechanisms and therapeutic strategies. Keyue Tian, et al. Redox Biol. 2025 Dec;88(NA). PMC12685558, F6

Ferroptosis is a unique form of cell death dependent on iron and specific regulatory mechanisms [138]. Within the TNFR1 inflammatory signaling pathway, TNF signaling initiates and triggers the formation of necrosomes, such as complex IIB, through TNFR1 complex I [139,140]. In the context of JNK activation and ROS-regulated autophagy, these pathways not only regulate apoptosis in OCs but are also activated under elevated ROS levels, leading to the transcription of pro-apoptotic genes including caspase 3, FASL, and caspase 9 [141]. Central to this mechanism is the NLRP3 inflammasome, which plays a critical role in various inflammation-associated disorders and can be activated by ROS, thereby promoting pyroptotic cell death in OBs and further inhibiting the osteogenic process [142]

Automatic matches of the figure's words to Homo sapiens gene names (unchecked): ACSL4, MLKL, TNF, MOS, NLRP3
